LSM2: pathway-derived functional interactions
Reactome functional interaction network. Organism: Homo sapiens.

- LSM2 acts on [catalysis, shared input] ACIN1, BUD13, MFAP1, PNN, PQBP1, PRPF38A, RBMX2, RNPS1, SAP18, SNIP1, UBL5, WBP11, WBP4, ZMAT2.
- LSM2 is acted on by [catalysis] DCP1A, DCP1B, DCP2, DDX6, EDC3, EDC4, XRN1.
- LSM2 is functionally linked, without direction, to [same complex, shared input] ALYREF, CDC40, CHERP, DDX39B, DDX42, DDX46, DDX5, DHX15, DHX9, FUS, GTF2F1, GTF2F2, HNRNPA1, HNRNPA2B1, HNRNPA3, HNRNPC, HNRNPD, HNRNPF, HNRNPH1, HNRNPH2, HNRNPK, HNRNPL, HNRNPM, HNRNPR, HNRNPU, IK, MTREX, NCBP1, NCBP2, PCBP1, PCBP2, PHF5A, POLR2A, POLR2B, POLR2C, POLR2D, POLR2E, POLR2F, POLR2G, POLR2H, POLR2I, POLR2J, POLR2K, POLR2L, PRP4K, PRPF40A, PTBP1, PUF60, RBM10, RBM17, RBM25, RBM39, RBM5, RBMX, SF3A1, SF3A2, SF3A3, SF3B1, SF3B2, SF3B3, SF3B4, SF3B5, SF3B6, SMNDC1, SMU1, SNRNP70, SNRPA, SNRPA1, SNRPB, SNRPB2, SNRPC, SNRPD1, SNRPD2, SNRPD3, SNRPE, SNRPF, SNRPG, SNRPN, SRRM1, SRRM2, SRRT, SRSF1, SRSF10, SRSF11, SRSF12, SRSF2, SRSF3, SRSF4, SRSF5, SRSF6, SRSF7, SRSF8, SRSF9, TCERG1, TRA2B, U2AF1, U2AF1L4, U2AF2, U2SURP, YBX1.
- LSM2 is functionally linked, without direction, to [same complex] DDX23, EFTUD2, LSM1, LSM3, LSM4, LSM5, LSM6, LSM7, LSM8, PATL1, PPIH, PRPF3, PRPF31, PRPF4, PRPF6, PRPF8, RBM42, SART1, SNRNP200, SNRNP27, SNRNP40, SNU13, TXNL4A, USP39.
- LSM2 is functionally linked, without direction, to [shared input] CCAR1, DNAJC8, HTATSF1, PPP1R8, SUGP1.